Type: synthetic organic

Targets:
CYP11B1 [CYP11B1] (inhibitor, inhibition; pKi 6.3; human; PMID 39152532)
CYP11B2 [CYP11B2] (inhibitor, inhibition, selective; pKi 8.9; human; PMID 39152532)

Ligand: lorundrostat